# 4-carboxy-2-oxo-3-hexenedioate delta2,delta4-2-oxo,delta3-isomerase
KEGG reaction R04482

Equation
4-Carboxy-2-oxo-3-hexenedioate <=> (1E,3E)-4-Hydroxybuta-1,3-diene-1,2,4-tricarboxylate

Compounds
* (1E,3E)-4-Hydroxybuta-1,3-diene-1,2,4-tricarboxylate (C04324, C7H6O7)
* 4-Carboxy-2-oxo-3-hexenedioate (C05364, C7H6O7)

Substrate-product pairs
* (1E,3E)-4-Hydroxybuta-1,3-diene-1,2,4-tricarboxylate / 4-Carboxy-2-oxo-3-hexenedioate (RC01162)

Enzymes
* 5-carboxymethyl-2-hydroxymuconate Delta-isomerase (EC 5.3.3.10)

Orthologs
* 5-carboxymethyl-2-hydroxymuconate isomerase (hpaF, hpcD, K01826)
